A drug

## Properties
- Formula: C31H29FNO5. Na
- Exact mass: 537.1927
- Mol weight: 537.55

## Efficacy
- Peroxisome proliferator-activated receptor (PPAR) delta agonist

## Targets
- NR1C3 (PPARG)

## Pathways of the targets
- PPAR signaling pathway (hsa03320)

Name of this drug: Mavodelpar sodium (USAN)
KEGG drug D12645

## Classification
- Target-based classification of drugs > Nuclear receptors > Thyroid hormone like receptors > Peroxisome proliferator-activated receptor (PPAR) > NR1C3 (PPARG)

## Comment
- Treatment of fatty acid oxidation disorders
- Chemical structure group: DG03272

## Cross-references
- CAS: 1604815-32-8
- PubChem: 497621058
